Microbial-based production of nutraceuticals from simple carbon sources
Metabolic engineering of microbial cell factories for production of nutraceuticals. Shuo-Fu Yuan, et al. Microb Cell Fact. 2019;18:46. PMC6410520, Fig. 1

Microbial-based production of nutraceuticals from simple carbon sources. A solid line is enzymatic reaction through an indicated enzyme and a dashed line represents reaction involving multiple enzymes. Xylose utilization pathway absent in S. cerevisiae or existing in Y. lipolytica but poorly expressed is labeled with red dashed arrow. Enzymes encoded by the genes shown are dxs, DXP synthase; idi, IPP isomerase; ispA, FPP synthase; HMG1, 3-hydroxy-3-methyl-glutaryl-coenzyme A reductase; crtE or GGS1, geranylgeranyl pyrophosphate synthase; crtB, phytoene synthase, crtI phytoene desaturase; crtY, lycopene cyclase; crtW, β-carotene ketolase; crtZ, β-carotene hydroxylase; ppc, phosphoenolpyruvate carboxylase; aspA, aspartase; panD, l-aspartate-α-decarboxylase; gdh, glutamate dehydrogenase; gad, glutamate decarboxylase; D12D, Δ12-desaturase; D15D, Δ15-desaturase; TAL, tyrosine ammonia lyase; 4CL, 4-coumarate:CoA ligase; CHS, chalcone synthase; CHI, chalcone isomerase; STS, stilbene synthase; F3H, flavanone 3-hydroxylase; FLS, flavonol synthase; FMO, flavonoid 30-monooxygenase; CPR, cytochrome P450 reductase; DFR, dihydroflavonal 4-reductase; LAR, leucoanthocyanidin reductase. Abbreviations of chemicals are G3P, glyceraldehyde 3-phosphate; DXP, 1-deoxy-D-xylulose-5-phosphate; IPP, isopentenyl pyrophosphate; DMAPP, dimethylallyl pyrophosphate, FPP, farnesyl pyrophosphate; L-Tyr, l-tyrosine; PEP, phosphoenolpyruvate; α-KG, 2-oxoglutarate; OAA, oxaloacetate; OA, oleic acid; LA, linoleic acid; ALA, -linolenic acid; EPA, eicosapentaenoic acid

Automatic matches of the figure's words to Homo sapiens gene names (unchecked): KLHL27, STS, ASPA
